CCR7: pathway-derived functional interactions
Reactome functional interaction network. Organism: Homo sapiens.

- CCR7 acts on [activation] GRK6.
- CCR7 is acted on by [expression control] BCL11A, CEBPB, FOS, IRF4, JUN, JUND, NFKB1, POU2F2, STAT3, TCF12.
- CCR7 is functionally linked, without direction, to [same complex, shared input] CCL18, CCL19, CCL20, CCL21, CCL26, CCL27, CX3CL1, GNAI1, GNAI2, GNAI3, GNAT3, GNB1, GNG2.
- CCR7 is functionally linked, without direction, to [same complex] GNA15, GNB3, GNG10, GNG12, GNG3, GNG4, GNG5, GNG7, GNG8.
- CCR7 is inhibited by (-) [inhibition] GPSM1, GPSM3.